TreR regulon
Bacillus amyloliquefaciens FZB42, RegPrecise 3

Biological process: Trehalose utilization
Effector: Trehalose-6-phosphate
Regulator family: GntR/Others
Regulator locus tag: RBAM_007990
Regulog: TreR - Bacillales
Regulator type: Transcription factor
Regulation mode: repressor
Size: 3 genes in 1 operons
Method: comparative genomics reconstruction; positions are relative to the first gene's start codon

Regulated operons:
- treP-treA-treR. Sites: CGACATGTATATACATCATT at -89 (score 5.2); AAACATGTATATACAAGTTT at -56 (score 6.8). Genes: treP (RBAM_007970): PTS system, trehalose-specific IIB component (EC 2.7.1.69) / PTS system, trehalose-specific IIC component (EC 2.7.1.69); treA (RBAM_007980): Trehalose-6-phosphate hydrolase (EC 3.2.1.93); treR (RBAM_007990): Trehalose operon transcriptional repressor, GntR family.
